Reaction catalysed:
- L-arginine + NAD(+) + H2O = 5-guanidino-2-oxopentanoate + NH4(+) + NADH + H(+)
- L-arginine + NADP(+) + H2O = 5-guanidino-2-oxopentanoate + NH4(+) + NADPH + H(+)
Rhea reactions: L-arginine + NAD(+) + H2O = 5-guanidino-2-oxopentanoate + NH4(+) + NADH + H(+) (RHEA:47632); L-arginine + NADP(+) + H2O = 5-guanidino-2-oxopentanoate + NH4(+) + NADPH + H(+) (RHEA:47636)

Swiss-Prot proteins (1 in 1 organisms):
- Pseudomonas aeruginosa (strain ATCC 15692 / DSM 22644 / CIP 104116 / JCM 14847 / LMG 12228 / 1C / PRS 101 / PAO1): dauB (Q9HXE4)

This is EC 1.4.1.25, L-arginine dehydrogenase.
Other names: anabolic L-arginine dehydrogenase
Class: Oxidoreductases (EC 1.-.-.-) > Acting on the CH-NH2 group of donors (EC 1.4.-.-) > With NAD(+) or NADP(+) as acceptor (EC 1.4.1.-)
Comments:
- The enzyme, which has been isolated from the bacterium Pseudomonas aeruginosa PAO1, forms with EC 1.4.99.6 a two-enzyme complex involved in the racemization of D- and L-arginine.
